1-18:0-2-18:1-phosphatidylserine (cpd25185) in ModelSEED biochemistry

formula C42H79NO10P, charge -1, mass 789.0; SMILES CCCCCCCC/C=C\CCCCCCCC(=O)O[C@H](COC(=O)CCCCCCCCCCCCCCCCC)COP(=O)([O-])OC[C@H]([NH3+])C(=O)[O-]; InChIKey AJFWREUFUPEYII-PAHWMLEVSA-M

Synonyms: (2S,8R)-2-azaniumyl-8-[(9Z)-octadec-9-enoyloxy]-5-oxido-11-oxo-4,6,10-trioxa-5-phosphaoctacosan-1-oate 5-oxide; 1-octadecanoyl-2-(9Z)-octadecenoyl-sn-glycero-3-phosphoserine(1-); 1-octadecanoyl-2-(9Z-octadecenoyl)-sn-glycero-3-phospho-L-serine; 1-octadecanoyl-2-(9Z-octadecenoyl)-sn-glycero-3-phosphoserine; 18:0-18:1-PS; phosphatidyl-L-serine (1-18:0-2-18:1)

MetaCyc CPD-8336; ChEBI 78260

Formed in:
- H2O [inside] + ATP [inside] + 1-18:0-2-18:1-phosphatidylserine [inside] => ADP [inside] + Phosphate [inside] + H+ [inside] + 1-18:0-2-18:1-phosphatidylserine [outside] (rxn18273, EC 3.6.3.1)
- L-Serine + 1-18:0-2-18:1-phosphatidylethanolamine <=> Aminoethanol + 1-18:0-2-18:1-phosphatidylserine (rxn23681, EC 2.7.8.29)
Consumed in:
- H+ + 1-18:0-2-18:1-phosphatidylserine => CO2 + 1-18:0-2-18:1-phosphatidylethanolamine (rxn36964, EC 4.1.1.65)
- 1-18:0-2-18:1-phosphatidylserine + N-(acetyl)-sphing-4-enine <=> 1-(9Z-octadecenoyl)-N-(acetyl)-sphing-4-enine + 1-octadecanoyl-sn-glycero-3-phosphoserine (rxn54228)
- 1-18:0-2-18:1-phosphatidylserine + N-(acetyl)-sphing-4-enine <=> 1-octadecanoyl-N-(acetyl)-sphing-4-enine + 2-(9Z-octadecenoyl)-sn-glycero-3-phospho-L-serine (rxn54229)